MNXR168486: reaction in the MetaNetX namespace

Reaction: 1-(9Z)-octadecenoyl-2-(9Z,12Z)-octadecadienoyl-sn-glycero-3-phosphoethanolamine (MNXM32553) + 1,2-di-(9Z-octadecenoyl)-sn-glycerol (MNXM741599) = 1-(9Z-octadecenoyl)-sn-glycero-3-phosphoethanolamine (MNXM32955) + 1,2-di-(9Z)-octadecenoyl-3-(9Z,12Z)-octadecadienoyl-sn-glycerol (MNXM734091)
Mass and charge balanced.

The same reaction in each source database:
- Rhea 44256: 1-(9Z)-octadecenoyl-2-(9Z,12Z)-octadecadienoyl-sn-glycero-3-phosphoethanolamine + 1,2-di-(9Z-octadecenoyl)-sn-glycerol = 1,2-di-(9Z)-octadecenoyl-3-(9Z,12Z)-octadecadienoyl-sn-glycerol + 1-(9Z-octadecenoyl)-sn-glycero-3-phosphoethanolamine
